anthocyanidin reductase [(2S)-flavan-3-ol-forming]
Rhea reaction RHEA:51416

Enzyme classification: EC 1.3.1.112, anthocyanidin reductase [(2S)-flavan-3-ol-forming]
Equation: a (2S,3R)-flavan-3-ol + 2 NADP(+) = an anthocyanidin with a 3-hydroxy group + 2 NADPH + 2 H(+)
Left side:
- a (2S,3R)-flavan-3-ol [(2S,3R)-flavan-3-ol]: CHEBI:134088; formula C15H4O2R10, charge 0; SMILES *c1c(*)c(*)c([C@@H]2Oc3c(*)c(*)c(*)c(*)c3C(*)[C@H]2O)c(*)c1*
- 2 x NADP(+) [NADP(3−)]: CHEBI:58349; formula C21H25N7O17P3, charge -3; SMILES NC(=O)c1ccc[n+]([C@@H]2O[C@H](COP(=O)([O-])OP(=O)([O-])OC[C@H]3O[C@@H](n4cnc5c(N)ncnc54)[C@H](OP(=O)([O-])[O-])[C@@H]3O)[C@@H](O)[C@H]2O)c1
Right side:
- an anthocyanidin with a 3-hydroxy group [3-hydroxyanthocyanidin betaine]: CHEBI:134087; formula C15O2R10, charge 0; SMILES *c1c(*)c(*)c(-c2[o+]c3c(*)c(*)c(*)c(*)c3c(*)c2[O-])c(*)c1*
- 2 x NADPH [NADPH(4−)]: CHEBI:57783; formula C21H26N7O17P3, charge -4; SMILES NC(=O)C1=CN([C@@H]2O[C@H](COP(=O)([O-])OP(=O)([O-])OC[C@H]3O[C@@H](n4cnc5c(N)ncnc54)[C@H](OP(=O)([O-])[O-])[C@@H]3O)[C@@H](O)[C@H]2O)C=CC1
- 2 x H(+) [hydron]: CHEBI:15378; formula H, charge 1; SMILES [H+]
Reaction SMILES (left to right): *C1=C(*)C(*)=C([C@@H]2OC3=C(*)C(*)=C(*)C(*)=C3C(*)[C@H]2O)C(*)=C1*.NC(=O)C1=CC=C[N+]([C@@H]2O[C@H](COP(=O)([O-])OP(=O)([O-])OC[C@H]3O[C@@H](N4C=NC5=C4N=CN=C5N)[C@H](OP(=O)([O-])[O-])[C@@H]3O)[C@@H](O)[C@H]2O)=C1.NC(=O)C1=CC=C[N+]([C@@H]2O[C@H](COP(=O)([O-])OP(=O)([O-])OC[C@H]3O[C@@H](N4C=NC5=C4N=CN=C5N)[C@H](OP(=O)([O-])[O-])[C@@H]3O)[C@@H](O)[C@H]2O)=C1>>*C1=C(*)C(*)=C(C2=[O+]/C3=C(*)C(*)=C(*)C(*)=C3/C(*)=C\2[O-])C(*)=C1*.NC(=O)C1=CN([C@@H]2O[C@H](COP(=O)([O-])OP(=O)([O-])OC[C@H]3O[C@@H](N4C=NC5=C4N=CN=C5N)[C@H](OP(=O)([O-])[O-])[C@@H]3O)[C@@H](O)[C@H]2O)C=CC1.NC(=O)C1=CN([C@@H]2O[C@H](COP(=O)([O-])OP(=O)([O-])OC[C@H]3O[C@@H](N4C=NC5=C4N=CN=C5N)[C@H](OP(=O)([O-])[O-])[C@@H]3O)[C@@H](O)[C@H]2O)C=CC1.[H+].[H+]
Status: approved, chemically balanced.
Cross-references: MetaCyc RXN-17716; KEGG R11426
Comment: Cited in: "Anthocyanidin reductase gene expression and accumulation of flavan-3-ols in grape berry." Fujita A., Soma N., Goto-Yamamoto N., Shindo H., Kakuta T., Koizumi T., Hashizume K. Am. J. Enol. Vitic. 56:336-342(2005)

Enzymes curated in Swiss-Prot (3 proteins, 1 organisms):
- Vitis vinifera (Grape): ANR, Anthocyanidin reductase ((2S)-flavan-3-ol-forming) (D7U6G6; by similarity); ANR, Anthocyanidin reductase ((2S)-flavan-3-ol-forming) (Q5FB34; experimental; PMID:20030585); ANR, Anthocyanidin reductase ((2S)-flavan-3-ol-forming) (Q7PCC4; by similarity)

Literature: PMID:20030585
